Organism: Homo sapiens
Location: Membrane; Membrane; Single-pass type I membrane protein; coated pit
General function: Involved in calcium ion binding
Specific function: Acts together with cubilin to mediate HDL endocytosis. May participate in regulation of parathyroid- hormone and para-thyroid-hormone-related protein release
Domains: EGF_CA (PF07645), Ldl_recept_a (PF00057), Ldl_recept_b (PF00058)

Associated metabolites
Calcium; Gentamicin (PMID 15023454, 15777622, 16488503); Polymyxin

Gene Ontology
Component: membrane; cell part
Function: cation binding; ion binding; metal ion binding; binding; calcium ion binding

References
PMID 15815621, PMID 19413330, PMID 16959974, PMID 8706697, PMID 7959795, PMID 8187828, PMID 7768901, PMID 12508107, PMID 17632512

Protein: Low-density lipoprotein receptor-related protein 2 (gene LRP2, UniProt P98164, HMDBP02726, locus 2q24-q31); also called Glycoprotein 330, LRP-2, Megalin, gp330